Cytochrome P450, family 11, subfamily A, polypeptide 1 (gene CYP11A1, UniProt A3KMX9, BMDBP01546)

Organism: Bos taurus
Type: enzyme
General function: Secondary metabolites biosynthesis, transport and catabolism
Specific function: Catalyzes the side-chain cleavage reaction of cholesterol to pregnenolone.

Pathways
C21-steroid hormone metabolism; Lipid metabolism

Associated metabolites
Iron; Heme